Vav3 (MGI:MGI:1888518)
GO-CAM causal activity model. Organism: Mus musculus.

Annotated activities:
- Vav3 has epidermal growth factor receptor binding; input Egfr [physical interaction: PMID 15728722]
- Vav3 has guanyl-nucleotide exchange factor activity [genetic interaction: PMID 15249579]
- Vav3 acts causally upstream of or within positive regulation of cell adhesion [genetic interaction: PMID 15249579]
- Vav3 acts causally upstream of or within integrin-mediated signaling pathway [genetic interaction: PMID 15249579]
- Vav3 acts causally upstream of or within cell projection assembly [genetic interaction: PMID 15728722]
- Vav3 acts causally upstream of or within small GTPase-mediated signal transduction [mutant phenotype: PMID 15728722]
- Vav3 acts causally upstream of or within cell migration [genetic interaction: PMID 15728722]
- Vav3 acts causally upstream of or within positive regulation of phosphatidylinositol 3-kinase/protein kinase B signal transduction [genetic interaction: PMID 15728722]
- Vav3 acts causally upstream of or within regulation of GTPase activity [genetic interaction: PMID 15249579]
- Vav3 acts causally upstream of or within lamellipodium assembly [genetic interaction: PMID 15728722]
- Vav3 acts causally upstream of or within neutrophil chemotaxis [genetic interaction: PMID 21178006]
- Vav3 acts causally upstream of or within vesicle fusion [genetic interaction: PMID 15249579]
Other statements:
- Vav3 (located in cytoplasm) [direct assay: PMID 15728722]
- Vav3 (located in plasma membrane) [direct assay: PMID 15728722]